Anxa2 (MGI:MGI:88246)
GO-CAM causal activity model. Organism: Mus musculus.

Annotated activities:
- Anxa2 acts causally upstream of or within positive regulation of binding [mutant phenotype: PMID 17690254]
- Anxa2 acts causally upstream of or within fibrinolysis [mutant phenotype: PMID 14702107]
- Anxa2 acts causally upstream of or within collagen fibril organization [mutant phenotype: PMID 14702107]
- Anxa2 acts causally upstream of or within angiogenesis [mutant phenotype: PMID 14702107]
- Anxa2 acts causally upstream of or within cellular response to acid chemical [direct assay: PMID 17690254]
- Anxa2 has protein binding; input Dysf [physical interaction: PMID 20405035]
Other statements:
- Anxa2 (located in cell junction) [sequence similarity: PMID 12611902]
- Anxa2 (located in cell surface) [direct assay: PMID 17690254]
- Anxa2 (located in cytoplasm) [direct assay: PMID 15078881]
- Anxa2 (located in cytosol) [direct assay: PMID 16731532]
- Anxa2 (located in early endosome) [direct assay: PMID 15078881]
- Anxa2 (located in membrane) [sequence similarity: PMID 12611902]
- Anxa2 (located in plasma membrane (part of ureteric bud)) [sequence orthology: PMID 23525114]
- Anxa2 (located in sarcolemma) [direct assay: PMID 14506282]
- Anxa2 (located in stress fiber) [sequence similarity: PMID 12611902]